L-Selenocysteinyl-tRNA(Sec) (cpd15563) in ModelSEED biochemistry

formula C18H28NO17P2R3Se, charge -2, mass 676.0

KEGG C06482; BiGG sectrna

Formed in:
- Selenophosphate + L-Seryl-tRNA(Sec) <=> Phosphate + L-Selenocysteinyl-tRNA(Sec) (rxn09244, EC 2.9.1.1)
- H+ + Selenophosphate + O-Phosphoseryl-tRNA(Sec) <=> PPi + L-Selenocysteinyl-tRNA(Sec) (rxn11752, EC 2.9.1.-, 2.9.1.2)
- H2O + Selenophosphate + O-Phosphoseryl-tRNA(Sec) <=> 2 Phosphate + L-Selenocysteinyl-tRNA(Sec) (rxn39888)
- H2O + Selenophosphate + O-phospho-L-seryl-tRNA(Sec) <=> 2 Phosphate + L-Selenocysteinyl-tRNA(Sec) (rxn49666)
Consumed in:
- L-Selenocysteinyl-tRNA(Sec) <=> Selenoprotein (rxn11950)